Source: MetaCyc pathway diagram

Processes:
1. 2 H+ + 2 NAD(P)H + 4-nitrobenzoate => 4-hydroxylaminobenzoate + 2 NAD(P)+ + H2O
   catalysed by: PnbA
2. 4-hydroxylaminobenzoate + H2O + H+ => ammonium + protocatechuate
   catalysed by: PnbB

Pathway name: 4-nitrobenzoate degradation

Identifier: PWY-2381
